1-(4-Hydroxyphenylazo)-naphthalene-2,6-diol
KEGG compound C20282
Also called: 4',6-diOH-Sudan I

Properties
  Formula: C16H12N2O3
  Exact mass: 280.0848
  Mol weight: 280.28

Pathways
  Chemical carcinogenesis - DNA adducts (map05204)

Cross-references
  PubChem: 163312022
  ChEBI: 179843
